Organism: Trichodesmium erythraeum (strain IMS101)

Member: GTP 3',8-cyclase, gene moaA (Tery_0308), UniProt Q119N9, EC 4.1.99.22
  GTP + AH2 + S-adenosyl-L-methionine = (8S)-3',8-cyclo-7,8-dihydroguanosine 5'-triphosphate + 5'-deoxyadenosine + L-methionine + A + H(+) [RHEA:49576]
  Cofactors: [4Fe-4S] cluster
  Evidence for the pathway: by sequence model
Member: Cyclic pyranopterin monophosphate synthase, gene moaC (Tery_2714), UniProt Q111C2, EC 4.6.1.17
  (8S)-3',8-cyclo-7,8-dihydroguanosine 5'-triphosphate = cyclic pyranopterin phosphate + diphosphate [RHEA:49580]
  Function: Catalyzes the conversion of (8S)-3',8-cyclo-7,8-dihydroguanosine 5'-triphosphate to cyclic pyranopterin monophosphate (cPMP).
  Evidence for the pathway: by sequence model

Pathway: molybdopterin biosynthesis (cofactor biosynthesis) in Trichodesmium erythraeum (strain IMS101).
